MetaCyc pathway class: Itaconate Biosynthesis

ModelSEED biochemistry holds 4 reactions in this class.

Broader classes: Carbohydrate Biosynthesis

Pathways whose reactions all fall in this class (2):
- itaconate biosynthesis I (2 reactions)
- itaconate biosynthesis II (3 reactions)